Prefoldin mediated transfer of substrate to CCT/TriC

Organism: Homo sapiens
Source: Reactome R-HSA-389957

Part of: Cooperation of Prefoldin and TriC/CCT in actin and tubulin folding

Unfolded actins and tubulins bound to prefoldin are transferred to CCT via a docking mechanism (McCormack and Willison, 2001).
References, PMID: 11580269

Steps in order:

Step 1: unfolded actin/tubulin associates with prefoldin
During the synthesis of actin and tubulin, the nascent ribosome-associated chains bind to the heteromeric chaperone protein, prefoldin (PFD) (Hansen et al., 1999).
Inputs: Prefoldin + unfolded actin/tubulin
Outputs: Prefoldin-associated actin/tubulin
Takes place in: cytosol
Where:
  Prefoldin = complex of PFDN6, PFDN1, PFDN4, PFDN5, PFDN2, VBP1
  unfolded actin/tubulin = any of ACTB, TUBA1A unfolded, TUBA1C unfolded, TUBA3C/3D unfolded, TUBA4A unfolded, TUBB1 unfolded, TUBB2A unfolded, TUBB2B unfolded, TUBB3 unfolded, TUBB4A unfolded, TUBB4B unfolded, TUBB6 unfolded
  TUBA3C/3D unfolded = any of TUBA3C unfolded, TUBA3D unfolded
  Prefoldin-associated actin/tubulin = complex of Prefoldin, unfolded actin/tubulin
References, PMID: 10209023
Followed by: step 2

Step 2: Actin/tubulin:prefoldin complex associates with CCT/TriC
Unfolded actins and tubulins compete efficiently for binding to TriC/CCT and their chaperonin binding sites appear to be at least in part overlapping (Melki et al., 1993).
Inputs: CCT/TRiC:ADP + Prefoldin-associated actin/tubulin
Outputs: Prefoldin + actin/tubulin-bound CCT/TRiC:ADP
Takes place in: cytosol
Where:
  CCT/TRiC:ADP = complex of CCT8, CCT4, TCP1, 8 ADP, CCT7, CCT3, CCT6, CCT5, CCT2
  CCT6 = any of CCT6A, CCT6B
  actin/tubulin-bound CCT/TRiC:ADP = complex of CCT/TRiC:ADP, unfolded actin/tubulin
References, PMID: 8104191
Leads on, in another pathway, to: Exchange of ADP for ATP in CCT/TriC:actin complex (in Folding of actin by CCT/TriC); ADP is exchanged for ATP in the (ADP:CCT/TriC):tubulin complex (in Formation of tubulin folding intermediates by CCT/TriC)

Members (28): ACTB, CCT2, CCT3, CCT4, CCT5, CCT6A, CCT6B, CCT7, CCT8, PFDN1, PFDN2, PFDN4, PFDN5, PFDN6, TCP1, TUBA1A, TUBA1C, TUBA3C, TUBA3D, TUBA4A, TUBB1, TUBB2A, TUBB2B, TUBB3, TUBB4A, TUBB4B, TUBB6, VBP1